Pathway figure: Multifaceted regulatory mechanisms of SIRT3 in cellular homeostasis
Paper: Roles of SIRT3 in aging and aging-related diseases. Yuzi You, et al. Int J Biol Sci. 2025;21(11). PMC12374834, F2
Text mining of the figure suggests these Homo sapiens genes: SIRT3, JUN, PINK1, MTOR, OGG1

Caption: Multifaceted regulatory mechanisms of SIRT3 in cellular homeostasis. (A) SIRT3 regulates autophagy through the deacetylation of FOXO1 and FOXO3a, which interact with E3 ligase and PARKIN to promote mitochondrial fission. Additionally, SIRT3 activates the LKB1/AMPK axis, thereby modulating autophagy via mTOR inhibition and Raptor activation, maintaining mitochondrial homeostasis and cellular integrity. Furthermore, SIRT3 influences mitochondrial dynamics by promoting the expression of MnSOD, thus alleviating oxidative damage caused by ROS. (B) SIRT3 suppresses pro-inflammatory signaling by deacetylating transcription factors NF-κB and AP-1, thereby attenuating NLRP3 inflammasome assembly and subsequent interleukin release. SIRT3 modulates the chemotactic proteins levels such as TGF-β1 in response to stress signals such as Ang-II. (C) In fibrosis, SIRT3 regulates the expression of fibrotic markers by deacetylating histone H3, thereby influencing gene transcription. It affects pathways related to extracellular matrix remodeling, including directly modulating TGF-β1 expression, a key driver of fibrosis. Metabolically, SIRT3 coordinates glycolysis, TCA cycle flux, and oxidative phosphorylation. by deacetylating key enzymes such as MnSOD, ensuring efficient energy production. By dynamically regulating mitochondrial protein acetylation, SIRT3 enables adaptive metabolic reprogramming during cellular stress
